Benomyl: biotransformation pathway (enviPath, EAWAG-BBD)

Benomyl, methyl N-[1-(butylcarbamoyl)benzimidazol-2-yl]carbamate, and its conversion product, carbendazim, methyl benzimidazol-2-yl carbamate, are systemic fungicides. Carbendazim is quite stable in soil and water, and is a suspected mutagen, carcinogen, and endrocrine disruptor. Thus studies on its biodegradation are of interest ([http://www.ncbi.nlm.nih.gov/pubmed/20228105|Pandey et al., 2010]). Several Pseudomonas species can use benomyl as the sole carbon source for growth. The initial step in the degradation of benomyl is hydrolysis of the butylcarbamoyl side chain to form carbendazim (MBC). The N-butylcarbamate formed is hydrolyzed to n-butylamine. The carbendazim is hydrolyzed to 2-aminobenzimidazole (2-AB). Only small amounts of these compounds are formed; n-butylamine may be the carbon source for growth ([http://www.ncbi.nlm.nih.gov/pubmed/582241|Fuchs and DeVries, 1978]). Rhodococcus jialingiae djl-6-2 is capable of using carbendazim as the sole carbon and nitrogen source for growth. It also hydrolyzes it to 2-aminobenzimidazole, which is converted to 2-hydroxybenzimidazole. This last compound is postulated to be dioxygenated, either by a dioxygenase or two consecutive monoxygenase reactions, to 2,6,7-trihydroxybenzimidazole. Extradiol cleavage forms (2Z)-3-(4-formyl-2-hydroxy-1H-imidazol-5-yl)-2-hydroxyprop-2-enoate. Benzimidazole is also produced in a side reaction, possibly by deamination of carbendazim ([http://www.ncbi.nlm.nih.gov/pubmed/20833408|Wang et al., 2010]). Pseudomonas sp. CBW is capable of using carbendazim as the sole source of carbon and energy for growth. It follows the above pathway through 2-hydroxybenzimidazole. It can metabolize 2-hydroxybenzimidazole and 1,2-diaminobenzene. It is postulated to cleave the heteroring of 2-hydroxybenzimidazole to produce 1,2-diaminobenzene, which might be converted to catechol ([http://www.ncbi.nlm.nih.gov/pubmed/20383655|Fang et al., 2010]). Nocardioides sp. SG-4G is capable of using carbendazim, 2-aminobenzimidazole, and 2-hydroxybenzimidazole as sole carbon and energy sources for growth. The pathway followed is the same as for the above two organisms, through 2-hydroxybenzimidazole. This last compound is completely assimilated, but the exact pathway has not been determined ([http://www.ncbi.nlm.nih.gov/pubmed/20228105|Pandey et al., 2010]).